C4a-C5a:*-C1c:C1b+O4a-C1b+O5a
KEGG reaction class RC02325 (atom-type changes at the reaction centre, the different atoms and the matched atoms)

## Substrate-product pairs
  Propanal / 4-Hydroxyhexan-3-one

## Reactions
  2 Propanal <=> 4-Hydroxyhexan-3-one (R00038)
